Modeling the interactions between osteoblast and osteoclast activities in bone remodeling (CellML model, repository ModelEngineering/ExplorerSB)

Publication: PMID 15234198

This CellML model represents an extension of the core model such that osteoblasts are being removed at a constant rate from day 20 to day 80. The model runs in both OpenCell and COR to recreate the published results. The units are consistent throughout.
ABSTRACT: We propose a mathematical model explaining the interactions between osteoblasts and osteoclasts, two cell types specialized in the maintenance of the bone integrity. Bone is a dynamic, living tissue whose structure and shape continuously evolves during life. It has the ability to change architecture by removal of old bone and replacement with newly formed bone in a localized process called remodeling. The model described here is based on the idea that the relative proportions of immature and mature osteoblasts control the degree of osteoclastic activity. In addition, osteoclasts control osteoblasts differentially depending on their stage of differentiation. Despite the tremendous complexity of the bone regulatory system and its fragmentary understanding, we obtain surprisingly good correlations between the model simulations and the experimental observations extracted from the literature. The model results corroborate all behaviors of the bone remodeling system that we have simulated, including the tight coupling between osteoblasts and osteoclasts, the catabolic effect induced by continuous administration of PTH, the catabolic action of RANKL, as well as its reversal by soluble antagonist OPG. The model is also able to simulate metabolic bone diseases such as estrogen deficiency, vitamin D deficiency, senescence and glucocorticoid excess. Conversely, possible routes for therapeutic interventions are tested and evaluated. Our model confirms that anti-resorptive therapies are unable to partially restore bone loss, whereas bone formation therapies yield better results. The model enables us to determine and evaluate potential therapies based on their efficacy. In particular, the model predicts that combinations of anti-resorptive and anabolic therapies provide significant benefits compared with monotherapy, especially for certain type of skeletal disease. Finally, the model clearly indicates that increasing the size of the pool of preosteoblasts is an essential ingredient for the therapeutic manipulation of bone formation. This model was conceived as the first step in a bone turnover modeling platform. These initial modeling results are extremely encouraging and lead us to proceed with additional explorations into bone turnover and skeletal remodeling.
The original paper reference is cited below:
Modeling the interactions between osteoblast and osteoclast activities in bone remodeling, Vincent Lemaire, Frank L. Tobin, Larry D. Greller, Carolyn R. Cho, and Larry J. Suva, 2004, Journal of Theoretical Biology, 229, 293-309. PubMed ID: 15234198

Component R
  values: R = 0.00077 picomolar
  d(R)/dtime = DR * pi_C - DB / pi_C * R
Component B
  values: B = 0.00073 picomolar
  d(B)/dtime = DB / pi_C * R - kB * B + f
  f = {-8.3e-05 if time > 20 and time <= 80; otherwise 0}
Component C
  values: C = 0.00091 picomolar
  d(C)/dtime = DC * pi_L - DA * pi_C * C
Component pi_L
  values: k1 = 0.01 second order rate constant, k2 = 10 first order rate constant, k3 = 0.00058 second order rate constant, k4 = 0.017 first order rate constant, K = 10 picomolar, ko = 0.35 first order rate constant, Io = 0 flux, IL = 0 flux, rL = 1000 flux, KOP = 200000 picomole day picomole cells, KLP = 3e+06 picomole picomole cells
  pi_L = k3 / k4 * KLP / 1 * pi_P * B / (1 + k3 * K / k4 + k1 / (k2 * ko) * (KOP / 1 / pi_P * R + Io)) * (1 + IL / rL)
Component model_parameters
  values: DA = 0.7 first order rate constant, DC = 0.0021 flux, DR = 0.0007 flux, kB = 0.189 first order rate constant, f0 = 0.05, dB = 0.7 first order rate constant, IP = 0 flux, kP = 86 first order rate constant, C_s = 0.005 picomolar, SP = 250 flux, k5 = 0.02 second order rate constant, k6 = 3 first order rate constant
  DB = f0 * dB
  pi_C = (C + f0 * C_s) / (C + C_s)
  pi_P = (P + P_0) / (P + P_s)
  P = IP / kP
  P_0 = SP / kP
  P_s = k6 / k5